Organism: Homo sapiens
Source: HGNC, mainclass

Members (4):
1. EGFR, ERBB2, ERBB3, ERBB4

Category: Erb-b2 receptor tyrosine kinases